Automatic matches of the figure's words to Homo sapiens gene names (unchecked): PDGFC, IGF1, AKT3, LOX, HDAC4

Caption: The miR-29 family members regulate the progress of hepatic fibrosis by following ways: (1) miR-29a targets HDAC4 to inhibit the activation of qHSCs; (2) miR-29b targets AKT3 and PI3KR1, then induces cell apoptosis; (3) miR-29a inhibits PDGF-C and IGF-1 to suppress PI3K/AKT signaling pathway; (4) miR-29b inhibits ECM maturation and ECM accumulation by targeting HSP47, LOX and COLIα1, respectively
Paper: The roles of microRNA families in hepatic fibrosis. Xue-Ping Jiang, et al. Cell Biosci. 2017;7:34. PMC5496266, Fig. 2
Pathway figure: The roles of microRNA families in hepatic fibrosis
